Bupranolol
organism not stated, Comparative Toxicogenomics Database, MeSH D002046

Interactions in context:
- Bupranolol binds to and results in decreased activity of ADRB3 protein (PMID 11577025)

Effects on cell and tissue processes:
- Bupranolol inhibits the reaction [Octopamine results in increased lipid catabolic process], in Adipocytes, White (PMID 10344530)
